# IRF7 (interferon regulatory factor 7)

Organism: Homo sapiens
Source: OmniPath curated transcription factor targets

Targets, with the resources that list them (12):
- IFNL2 (interferon lambda 2): CollecTRI, DoRothEA, TRRUST; PMID 17785777
- IFNA2 (interferon alpha 2): CollecTRI, CytReg, DoRothEA, KEGG, TRRUST; PMID 10692430, 10938111, 11473119, 17236232, 19349300
- CD80 (CD80 molecule): CollecTRI, DoRothEA, ExTRI, NTNU.Curated, TRRUST; PMID 16237059
- CXCL10 (C-X-C motif chemokine ligand 10): CollecTRI, CytReg, DoRothEA, HOCOMOCO, KEGG, TRRUST; PMID 16253303, 20483755, 23405030, 24701034
- NR1H4 (nuclear receptor subfamily 1 group H member 4): CollecTRI, DoRothEA, ExTRI, NTNU.Curated, TRRUST; PMID 23372731
- IFNA13 (interferon alpha 13): CollecTRI, CytReg, DoRothEA, ExTRI, KEGG, NTNU.Curated, SIGNOR, TRRUST; PMID 10692430, 10933732, 10938111, 11162841, 11303025, 11473119, 12077266, 12138184 and 13 more
- CCL5 (C-C motif chemokine ligand 5): CollecTRI, CytReg, DoRothEA, GEREDB, TRRUST; PMID 10385645, 10938111, 11413310, 17565659
- IFNB1 (interferon beta 1): CollecTRI, CytReg, DoRothEA, ExTRI, GEREDB, KEGG, KEGG-MEDICUS, NTNU.Curated, TRRUST; PMID 10692430, 10848607, 10938111, 11303025, 11846976, 12604599, 12821121, 12915551 and 20 more
- IFNK (interferon kappa): KEGG
- IFNL3 (interferon lambda 3): CollecTRI, CytReg, DoRothEA, TRRUST; PMID 17785777
- ATF4 (activating transcription factor 4): CollecTRI, DoRothEA, TRRUST; PMID 21148039
- IFNL1 (interferon lambda 1): CollecTRI, CytReg, DoRothEA, ExTRI, NTNU.Curated, TRRUST; PMID 17785777, 19570999, 23405030
